Pathway: D-xylose degradation
Organism: Kluyveromyces lactis (strain ATCC 8585 / CBS 2359 / DSM 70799 / NBRC 1267 / NRRL Y-1140 / WM37) (Yeast) (Candida sphaerica)

Class: Carbohydrate metabolism

Member: NAD(P)H-dependent D-xylose reductase, gene XYL1 (KLLA0E21714g), UniProt P49378, EC 1.1.1.430, 1.1.1.431
  D-xylose + NADH + H(+) => xylitol + NAD(+) [RHEA:27441]
  D-xylose + NADPH + H(+) => xylitol + NADP(+) [RHEA:27445]
  Evidence for the pathway: by similarity
